Frankincense
organism not stated, Comparative Toxicogenomics Database, MeSH D065260

Interactions in context:
- [Frankincense results in increased abundance of boswellic acid] which binds to AKT1 protein (PMID 35317323)
- [Frankincense results in increased abundance of boswellic acid] which binds to EGFR protein (PMID 35317323)
- [Frankincense results in increased abundance of boswellic acid] which binds to VEGFA protein (PMID 35317323)
